Pathway: glycolysis
Organism: Aplysia californica (California sea hare)

Class: Carbohydrate degradation

Sub-pathway: pyruvate from D-glyceraldehyde 3-phosphate
Step 2 of 5: Phosphoglycerate kinase, gene PGK, UniProt O61471, EC 2.7.2.3
  (2R)-3-phosphoglycerate + ATP = (2R)-3-phospho-glyceroyl phosphate + ADP [RHEA:14801]
  Cofactors: Mg(2+)
  Location: Cytoplasm
  Evidence for the pathway: by similarity
